# SusR regulon

Organism: Bacteroides thetaiotaomicron VPI-5482
Source: RegPrecise 3
Regulator type: Transcription factor
Regulation mode: repressor
Size: 7 genes in 2 operons
Method: comparative genomics reconstruction; positions are relative to the first gene's start codon

Regulated operons:
Operon susB-susC-susD-susE-susF-susG
  Sites: AACTTATATTTATC at -184 (score 5.1); AACTTGTATTTTTA at -117 (score 5.2)
  susB (BT3703): Alpha-glucosidase SusB (EC 3.2.1.20)
  susC (BT3702): SusC, outer membrane protein involved in starch binding
  susD (BT3701): SusD, outer membrane protein
  susE (BT3700): Outer membrane protein SusE
  susF (BT3699): Outer membrane protein SusF
  susG (BT3698): Alpha-amylase SusG (EC 3.2.1.1)
Operon susA
  Sites: CACTTGTATTTTTC at -163 (score 5.3); CATTTATATTTTCT at -96 (score 5.4)
  susA (BT3704): Alpha-amylase (Neopullulanase) SusA (EC 3.2.1.135)

Biological process: Starch utilization
Regulator family: [Other]
Regulator locus tag: BT3705
Regulog: SusR - Bacteroidaceae
